Organism: Bradyrhizobium diazoefficiens (strain JCM 10833 / BCRC 13528 / IAM 13628 / NBRC 14792 / USDA 110)

Sub-pathway: 1-deoxy-D-xylulose 5-phosphate from D-glyceraldehyde 3-phosphate and pyruvate
Step 1 of 1: 1-deoxy-D-xylulose-5-phosphate synthase, gene dxs (bll2651), UniProt Q89RW1, EC 2.2.1.7
  D-glyceraldehyde 3-phosphate + pyruvate + H(+) = 1-deoxy-D-xylulose 5-phosphate + CO2 [RHEA:12605]
  Cofactors: Mg(2+), thiamine diphosphate
  Evidence for the pathway: by sequence model

Pathway: 1-deoxy-D-xylulose 5-phosphate biosynthesis (metabolic intermediate biosynthesis) in Bradyrhizobium diazoefficiens (strain JCM 10833 / BCRC 13528 / IAM 13628 / NBRC 14792 / USDA 110).
